Stress Response Mechanisms of Salmonella Enteritidis to Sodium Hypochlorite at the Proteomic Level
Stress Response Mechanisms of Salmonella Enteritidis to Sodium Hypochlorite at the Proteomic Level. Danhong Li, et al. Foods. 2022 Sep;11(18):2912. PMC9498478, F5

A proposed model for the adaptation of S. Enteritidis to 130 ppm sodium hypochlorite. Red indicates that a certain pathway contained proteins with increased abundance, green indicates that a certain pathway contained proteins with decreased abundance, and yellow indicates that a certain pathway contained proteins with increased and decreased abundance.

Automatic matches of the figure's words to Homo sapiens gene names (unchecked): GATC, ARG1, PTS, FIGN
Automatic matches of the figure's words to Mus musculus gene names (unchecked): Gatc, Arg1, Pts, Fign
